Candidate Homo sapiens genes, from OCR of the figure and alias matching: NPC1, SOD1, CHGA, MAP1B, SYP, C7, NEFL, MAP2, CYCS, NEFH, CALB1, TH, SNCA, HSPB1, CLU, NFKBIA
Candidate Mus musculus genes, from OCR of the figure and alias matching: Npc1, Sod1, Chga, Map1b, Syp, C7, Nefl, Map2, Cycs, Nefh, Calb1, Th, Snca, Hspb1, Clu, Nfkbia

Caption: Neuronal pathway containing proteins found in Lewy bodies []. Priority genes of this study are marked by the blue shading. An online version of this figure with hyperlinks and an overlay of expression values is provided as SI_Figure_6. Symmetrical layout, display by effect (PathwayStudio)
Paper: Towards a pathway definition of Parkinson’s disease: a complex disorder with links to cancer, diabetes and inflammation. Linda B. Moran, et al. Neurogenetics. 2008 Feb;9(1):1-13. PMC2238789, F4
Pathway figure: Neuronal pathway containing proteins found in Lewy bodies
